# N-myc proto-oncogene protein
KEGG ortholog K09109
Symbol: NMYC, MYCN

## Pathways
- Transcriptional misregulation in cancer (map05202)

## Diseases
- Neuroblastoma (H00043)
- Feingold syndrome (H00510)
- Megalencephaly-polydactyly syndrome (H02825)

## Functional classification
- KEGG Orthology (KO) > Brite Hierarchies > Protein families: genetic information processing > Transcription factors
- Transcription factors > Eukaryotic type > Basic helix-loop-helix/leucine zipper (bHLH-ZIP) > Cell cycle controlling factors, Myc

## Genes in model organisms
- Homo sapiens (human): MYCN
- Mus musculus (house mouse): Mycn
- Rattus norvegicus (rat): Mycn
- Danio rerio (zebrafish): mycn

## References
- Hurlin PJ. N-Myc functions in transcription and development. Birth Defects Res C Embryo Today 75:340-52 (2005) doi:10.1002/bdrc.20059
- Stanton LW et al. Nucleotide sequence of the human N-myc gene. Proc Natl Acad Sci U S A 83:1772-6 (1986) PMID:2869488
